A human gene variant entry

## Variations
- mutations; OmimVar: 180901

## Networks
- Calcium signaling (nt06528)

## Diseases
- Congenital myopathy (H01810)

Name of this variant: RYR1 mutation
KEGG variant 6261v1, Homo sapiens
Type: Loss of function
Gene: RYR1  ryanodine receptor 1

## References
- Laforgia N et al. A Rare Case of Severe Congenital RYR1-Associated Myopathy. Case Rep Genet 2018:6184185 (2018) PMID:30155320
